# proxyfan
Type: synthetic organic

Targets:
1. H3 receptor [HRH3] (agonist, full agonist; pKi 8.3; human; PMID 12393057)
2. H3 receptor [Hrh3] (agonist, full agonist; pKi 8.0-8.5; rat; PMID 11162480, 12393057)
3. H3 receptor [Hrh3] (agonist, full agonist; pKi 8.2-8.5; mouse; PMID 15341517)
4. H3 receptor [Hrh3] (antagonist; pKi 8.5; rat; PMID 11090094)
5. H3 receptor [HRH3] (antagonist; pKi 8.6; human; PMID 11090094)